glycerol degradation

Organism: Saccharomyces cerevisiae S288C
Source: YeastPathways SGD 22.5

Identifier: AERO-GLYCEROL-CAT-PWY
Synonyms: aerobic glycerol catabolism; glycerol catabolism
Pathway class: Glycerol Degradation
Linked pathways: glycerone phosphate -> gluconeogenesis I -> glycolysis I (from glucose 6-phosphate)
References: PMID 191434

Summary:
Under aerobic conditions, S. cerevisiae is able to utilize glycerol as a sole carbon and energy source. Glycerol degradation is a two-step process; the first step of glycerol phosphorylation occurs in the cytosol, then glycerol-3-phosphate enters the motichondrion where the second step of conversion to dihydroxyacetone is catalyzed [PMID 191434]. Dihydroxyacetone is then returned to the cytosol where it enters into either glycolysis or gluconeogenesis. The genes encoding the enzymes catalyzing glycerol catabolism, GUT1 and GUT2, are carbon source regulated; gene expression is repressed when cells are grown on fermentable carbon sources such as glucose and upregulated on non-fermentable carbon sources such as glycerol or ethanol [PMID 191434], [PMID 10536147], [PMID 11142398]. On non-fermentable carbon sources, GUT1 transcription is induced by the transcriptional activators Adr1p, Ino2p and Ino4p [PMID 10536147], while GUT2 regulation requires the protein kinase Snf1p and the transcriptional activating Hap2p/Hap3p/Hap4p/Hap5p complex [PMID 11142398]. Conversely, the negative regulator Opi1p facilitates GUT1 and GUT2 repression [PMID 10536147], [PMID 11142398].

Reactions in order:
1. glycerol + ATP => H+ + sn-glycerol 3-phosphate + ADP (EC 2.7.1.30; GLYCEROL-KIN-RXN)
   enzyme: glycerol kinase, encoded by GUT1 (YHL032C)
2. 2-oxoglutarate [out] => 2-oxoglutarate [in] (RXN3O-9815; location: cytosol to mitochondrial lumen)
   enzyme: mitochondrial 2-oxoglutarate carrier protein, encoded by ODC2 (YOR222W), ODC1 (YPL134C)

Genes (4): GUT1, ODC2, ODC1, GUT2
